Pathway: glutathione biosynthesis
Organism: Xylella fastidiosa (strain Temecula1 / ATCC 700964)

Class: Sulfur metabolism

Sub-pathway: glutathione from L-cysteine and L-glutamate
Step 2 of 2: Glutathione synthetase, gene gshB (PD_0844), UniProt Q87D42, EC 6.3.2.3
  gamma-L-glutamyl-L-cysteine + glycine + ATP = glutathione + ADP + phosphate + H(+) [RHEA:13557]
  Cofactors: Mg(2+), Mn(2+)
  Evidence for the pathway: by sequence model
